# ZNF304-corepressor complex

Organism: Homo sapiens
Source: CORUM
Cell line: DLD-1 cells
Purification: chromatin immunoprecipitation assay
Reference: PMID 24623306

Promoter-bound ZNF304 recruits a corepressor complex that includes the DNA methyltransferase DNMT1, resulting in DNAhypermethylation and transcriptional silencing.

Subunits (4):
- DNMT1 (DNA methyltransferase 1): DNA (cytosine-5)-methyltransferase 1
- SETDB1 (SET domain bifurcated histone lysine methyltransferase 1): Histone-lysine N-methyltransferase SETDB1
- TRIM28 (tripartite motif containing 28): Transcription intermediary factor 1-beta
- ZNF304 (zinc finger protein 304): Zinc finger protein 304

Functions: DNA binding; nucleus; DNA modification; positive regulation of heterochromatin formation
Disease: The ZNF304-corepressor complex is involved in colorectal cancer. ZNF304 is a protein that binds to stretches of DNA, including regions of DNA at the start of several tumor suppressor genes, and it recruits the enzymes that add the chemical marks that switch off these genes.
Drugs: The two DNMT inhibitors azacitidine (5-Aza) and decitabine are hypomethylating agents (HMAs) currently approved for clinical use (PMID: 29301553). They are the most commonly used nucleoside agents in cancer. After cellular uptake, the first limiting step is the ATP-dependent phosphorylation of nucleosides to form monophosphorylated nucleotides. These monophosphorylated nucleotides are incorporated into DNA in the place of cytosine. Then, DNMTs recognize the azacytosine-guanine dinucleotide and catalyze the methylation reaction by forming a covalent bond with the cytosine ring. The covalent complex at C6 cannot be resolved through b-elimination, because of the presence of a nitrogen atom at position 5. Covalently trapped DNMTs are degraded, resulting in the depletion of cellular DNMTs (PMID: 34452630).
